DBDPE-induced liver DNA damage leading to non-alcoholic fatty liver disease via steatosis
Homo sapiens pathway, WikiPathways WP5727
Classified as: liver disease pathway; non-alcoholic fatty liver disease; hepatocyte

Molecular Adverse Outcome Pathway for AOP 591, "DBDPE-induced DNA damage increase in liver leading to Non-alcoholic fatty liver disease via liver steatosis and inhibition of regeneration". Key Event nodes and the relationships between them are from AOP-Wiki RDF 97191db (2026-08-01); the green pathway nodes are the molecular pathways mapped to each Key Event and approved in the molAOP Builder (snapshot 2026-08-13).

How the pathway is wired (the order is not curated; it follows the arrows of the diagram):
1. KE1194: Increase, DNA damage -- [DNA damage response]
2. KE1194: Increase, DNA damage leads to KE2344: Upregulation, growth arrest and DNA- damage-inducible beta a
3. KE2344: Upregulation, growth arrest and DNA- damage-inducible beta a leads to KE2345: Activation, MAPK
4. KE2344: Upregulation, growth arrest and DNA- damage-inducible beta a leads to KE2346: Decrease, Proliferating Cell Nuclear Antigen
5. KE2345: Activation, MAPK leads to KE291: Accumulation, Triglyceride
6. KE2345: Activation, MAPK leads to KE1293: Activation, FOXO
7. KE291: Accumulation, Triglyceride -- [Triacylglyceride synthesis]
8. KE291: Accumulation, Triglyceride -- [Fatty acid and lipoprotein transport in hepatocytes]
9. KE291: Accumulation, Triglyceride leads to KE459: Increase, Liver steatosis
10. KE459: Increase, Liver steatosis -- [Fatty acid beta-oxidation]
11. KE459: Increase, Liver steatosis -- [Lipid metabolism pathway]
12. KE459: Increase, Liver steatosis -- [Fatty acid transporters]
13. KE459: Increase, Liver steatosis -- [Fatty acid and lipoprotein transport in hepatocytes]
14. KE459: Increase, Liver steatosis leads to KE2019: Non-alcoholic fatty liver disease
15. KE1293: Activation, FOXO leads to KE2347: Increase, Lipid degradation
16. KE2347: Increase, Lipid degradation leads to KE459: Increase, Liver steatosis
17. KE2346: Decrease, Proliferating Cell Nuclear Antigen leads to KE1505: Increase, Cell cycle disruption
18. KE1505: Increase, Cell cycle disruption leads to KE1821: Decrease, Cell proliferation
19. KE1821: Decrease, Cell proliferation leads to KE2348: Inhibition, Liver regeneration
20. KE2348: Inhibition, Liver regeneration leads to KE2019: Non-alcoholic fatty liver disease

Linked pathways: Fatty acid transporters; Fatty acid and lipoprotein transport in hepatocytes; Fatty acid beta-oxidation; Triacylglyceride synthesis; DNA damage response; Lipid metabolism pathway
Notes on components:
- [Fatty acid transporters]: molAOP Builder mapping: medium confidence, undefined connection; assessment relationship=None, basis=None, specificity=None, coverage=None; approved 2026-04-12T16:58:33.573911
- [Fatty acid and lipoprotein transport in hepatocytes]: molAOP Builder mapping: medium confidence, causative connection; assessment relationship=causative, basis=likely, specificity=includes, coverage=keysteps; approved 2026-07-29T16:50:50.246329
- [Fatty acid beta-oxidation]: molAOP Builder mapping: medium confidence, undefined connection; assessment relationship=None, basis=None, specificity=None, coverage=None; approved 2026-04-12T16:58:52.473186
- [Triacylglyceride synthesis]: molAOP Builder mapping: high confidence, causative connection; assessment relationship=causative, basis=known, specificity=specific, coverage=keysteps; approved 2026-07-29T16:51:24.931348
- [Fatty acid and lipoprotein transport in hepatocytes]: molAOP Builder mapping: high confidence, causative connection; assessment relationship=causative, basis=likely, specificity=includes, coverage=keysteps; approved 2026-07-29T16:51:24.931274
- [DNA damage response]: molAOP Builder mapping: high confidence, responsive connection; assessment relationship=None, basis=None, specificity=None, coverage=None; approved 2026-03-03T11:59:00.133709
- [Lipid metabolism pathway]: molAOP Builder mapping: high confidence, other connection; assessment relationship=None, basis=None, specificity=None, coverage=None; approved 2026-04-12T16:58:26.778742
References:
- Martens M et al. (2022) Providing Adverse Outcome Pathways from the AOP-Wiki in a Semantic Web Format to Increase Usability and Accessibility of the Content Appl In Vitro Toxicol. PMID 35388368
- Martens M et al. (2018) Introducing WikiPathways as a Data-Source to Support Adverse Outcome Pathways for Regulatory Risk Assessment of Chemicals and Nanomaterials Front Genet. PMID 30622555